Organism: Bacillus subtilis 168
Source: SubtiWiki

Genes in order:
1. pbpE (BSU_34440): penicillin-binding protein PBP 4*
2. racX (BSU_34430): amino acid racemase

Sigma factor: sigW

Operon: pbpE to racX operon
